Reaction: 4-Carboxymethyl-4-methylbut-2-en-1,4-olide <-> 4-Carboxymethyl-3-methylbut-2-en-1,4-olide (SABIO-RK)